A biochemical reaction

Equation
S-Adenosyl-L-methionine + 8-Demethyl-8-(2,3-di-O-methyl-alpha-L-rhamnosyl)tetracenomycin C <=> S-Adenosyl-L-homocysteine + 8-Demethyl-8-(2,3,4-tri-O-methyl-alpha-L-rhamnosyl)tetracenomycin C

Compounds
* S-Adenosyl-L-methionine (C00019, C15H22N6O5S)
* S-Adenosyl-L-homocysteine (C00021, C14H20N6O5S)
* 8-Demethyl-8-(2,3-di-O-methyl-alpha-L-rhamnosyl)tetracenomycin C (C20976, C30H32O15)
* 8-Demethyl-8-(2,3,4-tri-O-methyl-alpha-L-rhamnosyl)tetracenomycin C (C20977, C31H34O15)

Substrate-product pairs
* S-Adenosyl-L-methionine / S-Adenosyl-L-homocysteine (RC00003)
* 8-Demethyl-8-(2,3-di-O-methyl-alpha-L-rhamnosyl)tetracenomycin C / 8-Demethyl-8-(2,3,4-tri-O-methyl-alpha-L-rhamnosyl)tetracenomycin C (RC00466)

Pathways
* Biosynthesis of type II polyketide products (map01057)
* Metabolic pathways (map01100)
* Biosynthesis of secondary metabolites (map01110)

Modules
* Elloramycin biosynthesis, 8-demethyltetracenomycin C => elloramycin A (M00784)

This reaction is S-adenosyl-L-methionine:8-demethyl-8-(2,3-di-O-methoxy-alpha-L-rhamnosyl)tetracenomycin-C 4'-O-methyltransferase.
KEGG reaction R10958

Enzymes
* 8-demethyl-8-(2,3-dimethoxy-alpha-L-rhamnosyl)tetracenomycin-C 4'-O-methyltransferase (EC 2.1.1.307)

Orthologs
* 8-demethyl-8-(2,3-dimethoxy-alpha-L-rhamnosyl)tetracenomycin-C 4'-O-methyltransferase (elmMIII, K19569)
